Organism: Escherichia coli K-12 MG1655
EC: 4.2.1.136, 5.1.99.6
General function: Carbohydrate transport and metabolism

Reactions:
(R)-NADHX => (S)-NADHX

Metabolites:
(6S)-6-beta-hydroxy-1,4,5,6-tetrahydronicotinamide-adenine dinucleotide; Adenosine monophosphate; ADP; Inorganic phosphate; NADH

References:
PMID 9278503, PMID 7610040, PMID 16738553, PMID 7511774

Protein: Uncharacterized protein yjeF (yjeF, b4167, UniProt P31806)